Kinetic measurements of one enzymatic reaction
Sorghum bicolor: enzyme, OMT3 (A8QW53). Source: A functional genomics investigation of allelochemical biosynthesis in Sorghum bicolor root hairs (PMID 17998204).
  - forward direction; tissue root hair; rate law Michaelis-Menten; recombinant; 30 °C; concentration(5-Heptylresorcinol) 1e-05 to 0.01 M, concentration(unknown compound) 0.13 mg/ml, Vmax 2.9e-09 mol s^-1 g^-1, kcat 0.00012 s^-1, kcat/Km(5-Heptylresorcinol) 5.2 M^-1 s^-1, Km(5-Heptylresorcinol) 2.3e-05 M
  - forward direction; tissue root hair; rate law Michaelis-Menten; recombinant; 30 °C; concentration(unknown compound) 0.13 mg/ml, Km(S-Adenosyl-L-methionine) 6.75e-05 M

Reaction: S-Adenosyl-L-methionine + 5-Heptylresorcinol <-> S-Adenosyl-L-homocysteine + 3-Methoxy-5-heptylphenol (SABIO-RK)